One subsystem of iIT341, a genome-scale metabolic model of Helicobacter pylori 26695: 8 reactions and 1 gene.

1. Isochorismate synthase, EC 5.4.4.2
   Chorismate => Isochorismate  (cytosol)
   Rhea 18986, 18985; KEGG R01717; MetaNetX MNXR100784

2. 2-succinyl-6-hydroxy-2,4-cyclohexadiene 1-carboxylate synthase
   Isochorismate + Succinate semialdehyde-thiamin diphosphate anion => 2-Succinyl-6-hydroxy-2,4-cyclohexadiene-1-carboxylate + Pyruvate + Thiamine diphosphate  (cytosol)
   MetaNetX MNXR134497

3. O-succinylbenzoate-CoA synthase, EC 4.2.1.113
   2-Succinyl-6-hydroxy-2,4-cyclohexadiene-1-carboxylate => H2O + O-Succinylbenzoate  (cytosol)
   Rhea 10196, 10199; KEGG R04031; MetaNetX MNXR108605

4. O-succinylbenzoate-CoA ligase, EC 6.2.1.26
   ATP + CoA + O-Succinylbenzoate => AMP + Diphosphate + O-Succinylbenzoyl-CoA  (cytosol)
   Rhea 17012, 17011; KEGG R04030; MetaNetX MNXR104612

5. Naphthoate synthase, EC 4.1.3.36
   O-Succinylbenzoyl-CoA => CoA + 1,4-Dihydroxy-2-naphthoate  (cytosol)
   Rhea 15526, 15528; KEGG R04150; MetaNetX MNXR102012

6. DHNAOT2
   1,4-Dihydroxy-2-naphthoate + All-trans-Octaprenyl diphosphate => 2-Demethylmenaquinone 6 + CO2 + H+ + Diphosphate  (cytosol)
   MetaNetX MNXR97407

7. AMMQT6
   2-Demethylmenaquinone 6 + S-Adenosyl-L-methionine => S-Adenosyl-L-homocysteine + H+ + Menaquinone 6  (cytosol)
   Genes: ubiE
   MetaNetX MNXR95820

8. 2-oxoglutarate decarboxylase, EC 4.1.1.71
   2-Oxoglutarate + H+ + Thiamine diphosphate => CO2 + Succinate semialdehyde-thiamin diphosphate anion  (cytosol)
   MetaNetX MNXR102244

Subsystem: Menaquinone Biosynthesis